Pathway figure: Emerging roles of the long non-coding RNA 01296/microRNA-143-3p/MSI2 axis in development of thyroid cancer
Paper: Emerging roles of the long non-coding RNA 01296/microRNA-143-3p/MSI2 axis in development of thyroid cancer. Zheng-Lin Wang, et al. Biosci Rep. 2019 Nov 29;39(11):BSR20182376. PMC6881211, F9
Possible Homo sapiens genes, matched automatically to the figure's text: MSI2, STAT3, CCND1

Caption: Silencing LINC01296 could down-regulate MSI2, thus blocking the AKT/STAT3 signaling pathway, inhibiting TC cell proliferation and enhancing TC cell apoptosis.
